RHEA:52452: 16alpha-hydroxyestrone + UDP-alpha-D-glucuronate = 16alpha-hydroxyestrone 16-O-(beta-D-glucuronate) + UDP + H(+)

Left side:
- 16alpha-hydroxyestrone [16α-hydroxyestrone]: CHEBI:776; formula C18H22O3, charge 0; SMILES C[C@]12CC[C@@H]3c4ccc(O)cc4CC[C@H]3[C@@H]1C[C@@H](O)C2=O
- UDP-alpha-D-glucuronate [UDP-α-D-glucuronate(3−)]: CHEBI:58052; formula C15H19N2O18P2, charge -3; SMILES O=C([O-])[C@H]1O[C@H](OP(=O)([O-])OP(=O)([O-])OC[C@H]2O[C@@H](n3ccc(=O)[nH]c3=O)[C@H](O)[C@@H]2O)[C@H](O)[C@@H](O)[C@@H]1O
Right side:
- 16alpha-hydroxyestrone 16-O-(beta-D-glucuronate) [16α-hydroxyestrone 16-O-(β-D-glucuronide)(1−)]: CHEBI:136636; formula C24H29O9, charge -1; SMILES C[C@]12CC[C@@H]3c4ccc(O)cc4CC[C@H]3[C@@H]1C[C@@H](O[C@@H]1O[C@H](C(=O)[O-])[C@@H](O)[C@H](O)[C@H]1O)C2=O
- UDP [UDP(3−)]: CHEBI:58223; formula C9H11N2O12P2, charge -3; SMILES O=c1ccn([C@@H]2O[C@H](COP(=O)([O-])OP(=O)([O-])[O-])[C@@H](O)[C@H]2O)c(=O)[nH]1
- H(+) [hydron]: CHEBI:15378; formula H, charge 1; SMILES [H+]
Reaction SMILES (left to right): [H][C@@]12CCC3=C(C=CC(O)=C3)[C@@]1([H])CC[C@]1(C)C(=O)[C@H](O)C[C@@]21[H].O=C1C=CN([C@@H]2O[C@H](COP(=O)([O-])OP(=O)([O-])O[C@H]3O[C@H](C(=O)[O-])[C@@H](O)[C@H](O)[C@H]3O)[C@@H](O)[C@H]2O)C(=O)N1>>[H][C@@]12CCC3=C(C=CC(O)=C3)[C@@]1([H])CC[C@]1(C)C(=O)[C@H](O[C@@H]3O[C@H](C(=O)[O-])[C@@H](O)[C@H](O)[C@H]3O)C[C@@]21[H].O=C1C=CN([C@@H]2O[C@H](COP(=O)([O-])OP(=O)([O-])[O-])[C@@H](O)[C@H]2O)C(=O)N1.[H+]
Status: approved, chemically balanced.
Gene Ontology function: GO:0015020 glucuronosyltransferase activity
Specific form of: alcohol glucuronate acceptor + UDP-alpha-D-glucuronate = a beta-D-glucuronoside + UDP + H(+) (RHEA:63692)

Enzymes curated in Swiss-Prot (2 proteins, 2 organisms):
- Homo sapiens (Human): UGT2B7, UDP-glucuronosyltransferase 2B7 (P16662; physiological direction left-to-right; experimental; PMID:26220143)
- Rattus norvegicus (Rat): Ugt2b7, UDP-glucuronosyltransferase 2B7 (Q62789; physiological direction left-to-right; by similarity)

Literature: PMID:26220143
